A KEGG ortholog group

Diseases:
- X-linked intellectual developmental disorder (H00480)
- Primary ciliary dyskinesia (H00564)

Functional classification:
- KEGG Orthology (KO) > Brite Hierarchies > Protein families: genetic information processing > Ubiquitin system
- Ubiquitin system > Ubiquitin ligases (E3) > Multi subunit type E3 > Cul4 complex > Target recognizing subunit (DCAF)

Name of this ortholog: bromodomain and WD repeat domain containing protein 1/3
KEGG ortholog K11798
Symbol: BRWD1_3

Genes in model organisms:
- Homo sapiens (human): BRWD3, BRWD1
- Mus musculus (house mouse): Brwd3, Brwd1
- Drosophila melanogaster (fruit fly): BRWD3
- Rattus norvegicus (rat): Brwd1, Brwd3
- Danio rerio (zebrafish): brwd3, brwd1

References:
- Bai SW et al. Identification and characterization of a set of conserved and new regulators of cytoskeletal organization, cell morphology and migration. BMC Biol 9:54 (2011) doi:10.1186/1741-7007-9-54
